Organism: Homo sapiens

Regulation collected from pathway and interaction resources:
Signalling regulators without a cited paper, each activates [this gene product]: MEF2A, MEF2B, MEF2C, MEF2D, PPARGC1A [Wang]
AR (Androgen receptor) regulates transcription of [this gene product] [HTRIdb; PMID 20610535]
CTNNB1 (Catenin beta-1) induces transcription of [this gene product] [TFactS; PMID 15592430]
FOXP3 (Forkhead box protein P3) regulates transcription of [this gene product] [HTRIdb; PMID 20554955]
HIF1A (Hypoxia-inducible factor 1-alpha) regulates transcription of [this gene product] [HTRIdb; PMID 19828020]

Intercellular roles and location: cell surface, extracellular, intracellular, plasma membrane, receptor, transmembrane, transporter

Target: SLC2A14
Identifier: Q8TDB8
Protein name: Solute carrier family 2, facilitated glucose transporter member 14